# CRY2 (cryptochrome circadian regulator 2)

Organism: Homo sapiens
Source: PhosphoSitePlus regulatory sites

Modified sites with a known effect (1):
- T300 phosphorylation: KKVKRNStPPLSLFG | function: protein degradation; molecular association, regulation; ubiquitination | protein binding: FBXW7 (induced) | note: faster turnover rate in the presence of FBXW7 | PMID 25855785

Protein type: DNA-binding; Lyase
UniProt: Q49AN0
